CEP3 (SGD:S000004778)
GO-CAM causal activity model. Organism: Saccharomyces cerevisiae S288C.

Annotated activities:
- CEP3 has DNA binding, bending [PMID 10097110]
- CEP3 has centromeric DNA binding [PMID 10352012]
- CEP3 acts in septin ring assembly [PMID 16330709]
- CEP3 acts in mitotic spindle assembly checkpoint signaling [PMID 11290706]
- CEP3 has zinc ion binding [PMID 30358795]
Other statements:
- CEP3 (located in kinetochore) [PMID 10352012]
- CEP3 (part of CBF3 complex) [PMID 8706132]